MNXR203157: reaction in the MetaNetX namespace

Reaction: 7,8-epoxymelianol (MNXM1411684) = isomeliandiol (MNXM1411685)
Mass and charge balanced.
Compounds:
- 7,8-epoxymelianol (MNXM1411684; chebi:231452), C30H48O5, charge 0, SMILES CC1(C)O[C@H]1[C@H]1C[C@@H]([C@@H]2CC[C@]3(C)[C@@]45O[C@@H]4C[C@H]4C(C)(C)[C@@H](O)CC[C@]4(C)[C@H]5CC[C@@]23C)C(O)O1
- isomeliandiol (MNXM1411685; chebi:231453), C30H48O5, charge 0, SMILES CC1(C)O[C@H]1[C@H]1C[C@@H]([C@@H]2CC=C3[C@]4(C)[C@H](O)C[C@H]5C(C)(C)[C@@H](O)CC[C@]5(C)[C@H]4CC[C@]32C)C(O)O1

The same reaction in each source database:
- Rhea 80295: 7,8-epoxymelianol = isomeliandiol
